pirimicarb
Drosophila melanogaster, Comparative Toxicogenomics Database, MeSH C011994

Pirimicarb results in increased mutagenesis of gene:
- w (PMID 7968576)
